# TBL1X
Type: protein
Organism: Homo sapiens
Identifier: O60907
Protein name: F-box-like/WD repeat-containing protein TBL1X

Targets:
- TBL1X up-regulates the activity of CTNNB1 by binding. PMID 20181957
- TBL1X is a component of SCF(TBL1) (complex). PMID 20181957